A drug group

[Class]
* Cardiovascular agent
* DG01456  Adrenergic receptor agonist
* DG01450  alpha-Adrenergic receptor agonist
* DG01449  alpha2-Adrenergic receptor agonist
* Ophthalmic agent
* DG03201  Intraocular pressure lowering agent

Name of this drug group: Apraclonidine
KEGG drug group DG01130

[Members]
* D07461  Apraclonidine (INN)
* D01008  Apraclonidine hydrochloride (JAN/USP)  <JP/US>

[Comment]
* ATC code: S01EA03
